EC 4.2.1.3: aconitate hydratase (BRENDA) (part 5 of 5)
Reaction: citrate = cis-aconitate + H2O

Protein in Canis lupus familiaris: studied in [Lall 2008]
Metals and ions in Canis lupus familiaris: Iron (iron-induced increase in L-glutamate availability increases via the aconitase pathway L-cystine uptake, with subsequent increases in glutathione levels) [Lall 2008]
Inhibitors (-) in Canis lupus familiaris: oxalomalic acid (inhibition of aconitase activity, leading to inhibition of L-glutamate production, L-cystine uptake, and decrease in glutathione concentration in lens epithelial cells and retinal pigment epithelial cells) [Lall 2008]
Source tissue in Canis lupus familiaris: eye [Lall 2008]; lens epithelium [Lall 2008]; retinal pigment epithelium [Lall 2008]

Protein in Escherichia coli W3350: acnB (P36683) [Brock 2002]
Natural substrates and products in Escherichia coli W3350: (Z)-2-methylaconitate + H2O <=> (2R,3S)-2-methylisocitrate (enzyme is involved in pathway of oxidation of propionate to pyruvate) [Brock 2002]
Substrates and products in Escherichia coli W3350: (2R,3S)-2-methylisocitrate -> (Z)-2-methylaconitate + H2O (enzyme is involved in pathway of oxidation of propionate to pyruvate) [Brock 2002]; (2R,3S)-2-methylisocitrate <=> (Z)-2-methyl-aconitate + H2O [Brock 2002]; no detectable activity with (2S,3S)-methylcitrate [Brock 2002]

Protein in Xanthomonas euvesicatoria: studied in [Kirchberg 2012]
Function in Xanthomonas euvesicatoria: malfunction (in acnB mutants proliferation of pepper plants is significantly impaired. Deletion of acnB leads to reduced hypersensitive response induction in resistant pepper plants and an increased susceptibility to the superoxide generating compound menadione) [Kirchberg 2012]
Cloning in Xanthomonas euvesicatoria: expressed in Escherichia coli as functional enzyme [Kirchberg 2012]
Names used in Xanthomonas euvesicatoria: AcnB [Kirchberg 2012]; aconitase [Kirchberg 2012]

Protein in Achromobacter denitrificans: A0A090AMG4 [Doi 2015]
Cofactors in Achromobacter denitrificans: [4Fe-4S]-center (the [4Fe-4S]2+ cluster of AcnA3 is more stable against oxidative inactivation by ferricyanide than that of isoform AcnA4) [Doi 2015]
Inhibitors (-) in Achromobacter denitrificans: nitrite (inactivation rate constant is 0.0078/min, which is 1.6- and 7.8fold lower than those for AcnA4 and AcnB, respectively. When exposed to NO2-, the acnA3 mutant accumulates higher levels of cellular citrate compared with the other aconitase mutants) [Doi 2015]; oxygen (atmospheric oxygen inactivates isoform AcnA3 at a rate of 0.0016/min, which is 2.7- and 37fold lower compared with isoforms AcnA4 and AcnB, respectively) [Doi 2015]
Names used in Achromobacter denitrificans: AcnA3 [Doi 2015]

Protein in Escherichia coli JRG2387: and strain JRG3171, contains two major aconitases, AcnA and AcnB [Jordan 1999]
Substrates and products in Escherichia coli JRG2387: cis-aconitate + H2O -> ? [Jordan 1999]; citrate -> cis-aconitate + H2O [Jordan 1999]; isocitrate -> cis-aconitate + H2O [Jordan 1999]

Protein in Rheum sp.: i.e. rhubarb [Pickworth Glusker 1971]
Source tissue in Rheum sp.: leaf [Pickworth Glusker 1971]
pH optimum in Rheum sp.: 7.2 (phosphate buffer) [Pickworth Glusker 1971]

Protein in Bacillus cereus T: T [Agrawal 1976b, Agrawal 1975]
Substrates and products in Bacillus cereus T: citrate -> isocitrate [Agrawal 1976b]; isocitrate -> citrate [Agrawal 1976b, Agrawal 1975]

Protein in Azotobacter vinelandii: isoform aconitase A [Unciuleac 2007]
Metals and ions in Azotobacter vinelandii: Iron ([4Fe-4S] cluster. The [4Fe-4S] cluster loaded form of the IscU [Fe-S] cluser scaffolding protein can be used for intact cluster transfer to an apo form of aconitase A. IscU mutant D39A is an effective inhibitor of IscU-directed activation of apo-aconitase A) [Unciuleac 2007]
Subunits in Azotobacter vinelandii: the [4Fe-4S] cluster loaded form of the IscU [Fe-s] cluser scaffolding protein can be used for intact cluster transfer to an apo form of aconitase A. IscU mutant D39A is an effective inhibitor of IscU-directed activation of apo-aconitase A [Unciuleac 2007]

Protein in Advenella mimigardefordensis: B3TZE0 [Wuebbeler 2008]
Variants in Advenella mimigardefordensis: transposon mutagenesis. In one disulfide 3,3-dithiodipropionic acid (DTDP)-negative (Jhw13b) and one DTDP-leaky (JhwAA14) mutant, Tn5::mob is mapped in a gene encoding a putative bifunctional aconitate hydratase 2/2-methylisocitrate dehydratase (AcnB, EC 4.2.1.3). AcnB dehydrates 2-methylcitric acid to 2-methyl-cis-aconitic acid and subsequently hydrates it to 2-methylisocitric acid [Wuebbeler 2008]
Names used in Advenella mimigardefordensis: Aconitate hydratase (bifunctional enzyme: aconitate hydratase 2/2-methylisocitrate dehydratase) [Wuebbeler 2008]

Protein in Corynebacterium glutamicum ATCC 13032: studied in [Baumgart 2011]
Natural substrates and products in Corynebacterium glutamicum ATCC 13032: citrate <=> cis-aconitate + H2O [Baumgart 2011]
Substrates and products in Corynebacterium glutamicum ATCC 13032: isocitrate <=> cis-aconitate + H2O [Baumgart 2011]

Protein in Bacillus subtilis 168: citB (P09339) [Reddick 2017]
Natural substrates and products in Bacillus subtilis 168: (Z)-2-methylaconitate -> 2-methylisocitrate (the enzyme is involved in the methylcitric acid cycle) [Reddick 2017]
Substrates and products in Bacillus subtilis 168: (Z)-2-methylaconitate + H2O -> 2-methylisocitrate [Reddick 2017]

Protein in Solanum tuberosum: studied in [Pickworth Glusker 1971]
Inhibitors (-) in Solanum tuberosum: Oxalomalate (competitive) [Pickworth Glusker 1971]

Protein in Streptomyces viridochromogenes DSM 40736 / JCM 4977 / BCRC 1201 / Tue 494 / Tu 494: strain Tu494 [Muschko 2002]
Natural substrates and products in Streptomyces viridochromogenes DSM 40736 / JCM 4977 / BCRC 1201 / Tue 494 / Tu 494: inactivation of the tricarboxylic acid cycle aconitase gene impairs the morphological and physiological differentiation of Streptomyces viridochromogenes Tue949, which produces the herbicide phosphinothricin tripeptide [Muschko 2002]

Protein in Bacteroides fragilis: acnA (Q8RP87) (strain TM4000) [Baughn 2002]
Natural substrates and products in Bacteroides fragilis: Bacteroides fragilis has two separate pathways to generate alpha-ketoglutarate, either of which is sufficient for growth, a heme-dependent pathway and a heme-independent pathway. Aconitase is involved in the heme-independent pathway [Baughn 2002]

Protein in Nicotiana benthamiana: studied in [Moeder 2007]
Variants in Nicotiana benthamiana: virus-induced gene silencing of enzyme causes a 90% reduction in its activity, leading to stunting, spontaneous necrotic lesions, and increased resistance to paraquat. Silenced plants show less cell death after transient co-expression of the AvrPto and Pto proteins or the pro-apoptotoc protein Bax. Silenced plants expressing the Pto transgene display a delayed hypersensitive response and support higher levels of bacterial growth [Moeder 2007]

Protein in Paracoccidioides brasiliensis ATCC MYA 826: isolate Pb01, gene Pbaco [Brito 2011]
Natural substrates and products in Paracoccidioides brasiliensis ATCC MYA 826: citrate -> cis-aconitate + H2O [Brito 2011]

Protein in Bacillus subtilis NK1010: gene citB [Gao 2011]
Substrates and products in Bacillus subtilis NK1010: amino acid residues Arg741 and Gln745 play great role in the aconitase function [Gao 2011]

Protein in Citrus x paradisi: studied in [Gholampour 2014]
Expression in Citrus x paradisi: the gene is upregulated during infection by Candidatus Leiberibacter asiaticus (up-regulated) [Gholampour 2014]

Protein in Aspergillus niger: studied in [Pickworth Glusker 1971]

Protein in Corynebacterium glutamicum D-248: studied in [Suzuki 1975b]

Protein in Streptomyces aureus: IFO 12371 [Suzuki 1975b]

Protein in Trametes sanguinea: IFO 4923 [Suzuki 1975b]

Protein in Xanthomonas campestris: IFO 13303 [Suzuki 1975b]

Protein in Rattus norvegicus Male Fischer 344: Aco2 (Q9ER34) [James 2002]

Protein in Rattus norvegicus Sprague-Dawley: studied in [Bulteau 2003]

Protein in Saccharomyces cerevisiae MMY011: gene aco1 [Lin 2008]

Protein in Advenella mimigardefordensis DPN7T: B3TZE0 [Wuebbeler 2008]

Protein in Saccharomyces cerevisiae BY4741: studied in [Ben-Menachem 2011]

Protein in Schizosaccharomyces pombe 972: aco2 (Q9P7D4) (gene encodes a fusion protein between aconitase and a putative mitochondrial ribosomal protein bL21. Two types of aco2+ transcripts are generated, producing both a single aconitase domain protein and the fusion form) [Jung 2015]

Protein in Helicobacter pylori ATCC 43504: A0A2X5AHR8 [Austin 2015]

Protein in Achromobacter denitrificans YD35: A0A090AMG4 [Doi 2015]

Protein in Streptomyces viridochromogenes Tue494: acnA (Q9RIL1) (under iron-sufficiency conditions, AcnA functions as an enzyme of the tricarboxylic acid cycle, whereas under iron depletion it is a regulator of iron metabolism and oxidative stress response) [Michta 2014]

References:
[Pickworth Glusker 1971] Pickworth Glusker, J. Aconitase (1971), The Enzymes, 3rd Ed. (Boyer, P. D. , ed. ), 5, 413-439.
[Agrawal 1976b] Agrawal, P.K.; Garg, G.K.; Gollakota, K.G. Studies on two isozymes of aconitase from Bacillus cereus T. II. Further evidence on two distinct activities (1976), Biochem. Biophys. Res. Commun., 70, 979-986.
[Agrawal 1975] Agrawal, P.K.; Garg, G.K.; Gollakota, K.G. Studies on two isozymes of aconitase from Bacillus cereus T. I. Partial purification and stability (1975), Biochem. Biophys. Res. Commun., 67, 645-652.
[Suzuki 1975b] Suzuki, T.; Akiyama, S.; Yamazaki, O.; Nara, K.; Nakao, Y.; Fukuda, H. Induction and stabilization of yeast aconitase activity by fluorocitrate (1975), Agric. Biol. Chem., 39, 97-103.
[Brock 2002] Brock, M.; Maerker, C.; Schuetz, A.; Voelker, U.; Buckel, W. Oxidation of propionate to pyruvate in Escherichia coli: Involvement of methylcitrate dehydratase and aconitase (2002), Eur. J. Biochem., 269, 6184-6194.
[Muschko 2002] Muschko, K.; Kienzlen, G.; Fiedler, H.P.; Wohlleben, W.; Schwartz, D. Tricarboxylic acid cycle aconitase activity during the life cycle of Streptomyces viridochromogenesTu494 (2002), Arch. Microbiol., 178, 499-505.
[Jordan 1999] Jordan, P.A.; Tang, Y.; Bradbury, A.J.; Thomson, A.J.; Guest, J.R. Biochemical and spectroscopic characterization of Escherichia coli aconitases (AcnA and AcnB) (1999), Biochem. J., 344, 739-746.
[James 2002] James, E.A.; Gygi, S.P.; Adams, M.L.; Pierce, R.H.; Fausto, N.; Aebersold, R.H.; Nelson, S.D.; Bruschi, S.A. Mitochondrial aconitase modification, functional inhibition, and evidence for a supramolecular complex of the TCA cycle by the renal toxicant S-(1,1,2,2-tetrafluoroethyl)-L-cysteine (2002), Biochemistry, 41, 6789-6797.
[Bulteau 2003] Bulteau, A.L.; Ikeda-Saito, M.; Szweda, L.I. Redox-dependent modulation of aconitase activity in intact mitochondria (2003), Biochemistry, 42, 14846-14855.
[Baughn 2002] Baughn, A.D.; Malamy, M.H. A mitochondrial-like aconitase in the bacterium Bacteroides fragilis: implications for the evolution of the mitochondrial Krebs cycle (2002), Proc. Natl. Acad. Sci. USA, 99, 4662-4667.
[Unciuleac 2007] Unciuleac, M.C.; Chandramouli, K.; Naik, S.; Mayer, S.; Huynh, B.H.; Johnson, M.K.; Dean, D.R. In vitro activation of apo-aconitase using a [4Fe-4S] cluster-loaded form of the IscU [Fe-S] cluster scaffolding protein (2007), Biochemistry, 46, 6812-6821.
[Lall 2008] Lall, M.M.; Ferrell, J.; Nagar, S.; Fleisher, L.N.; McGahan, M.C. Iron regulates L-cystine uptake and glutathione levels in lens epithelial and retinal pigment epithelial cells by its effect on cytosolic aconitase (2008), Invest. Ophthalmol. Vis. Sci., 49, 310-319.
[Moeder 2007] Moeder, W.; Del Pozo, O.; Navarre, D.A.; Martin, G.B.; Klessig, D.F. Aconitase plays a role in regulating resistance to oxidative stress and cell death in Arabidopsis and Nicotiana benthamiana (2007), Plant Mol. Biol., 63, 273-287.
[Lin 2008] Lin, A.P.; Hakala, K.W.; Weintraub, S.T.; McAlister-Henn, L. Suppression of metabolic defects of yeast isocitrate dehydrogenase and aconitase mutants by loss of citrate synthase (2008), Arch. Biochem. Biophys., 474, 205-212.
[Wuebbeler 2008] Wuebbeler, J.H.; Bruland, N.; Kretschmer, K.; Steinbuechel, A. Novel pathway for catabolism of the organic sulfur compound 3,3-dithiodipropionic acid via 3-mercaptopropionic acid and 3-Sulfinopropionic acid to propionyl-coenzyme A by the aerobic bacterium Tetrathiobacter mimigardefordensis strain DPN7 (2008), Appl. Environ. Microbiol., 74, 4028-4035.
[Brito 2011] Brito, W.d.e..A.; Rezende, T.C.; Parente, A.F.; Ricart, C.A.; Sousa, M.V.; Bao, S.N.; Soares, C.M. Identification, characterization and regulation studies of the aconitase of Paracoccidioides brasiliensis (2011), Fungal Biol., 115, 697-707.
[Baumgart 2011] Baumgart, M.; Bott, M. Biochemical characterisation of aconitase from Corynebacterium glutamicum (2011), J. Biotechnol., 154, 163-170.
[Ben-Menachem 2011] Ben-Menachem, R.; Regev-Rudzki, N.; Pines, O. The aconitase C-terminal domain is an independent dual targeting element (2011), J. Mol. Biol., 409, 113-123.
[Gao 2011] Gao, W.; Dai, S.; Liu, Q.; Xu, H.; Bai, Y.; Qiao, M. Effect of site-directed mutagenesis of citB on the expression and activity of Bacillus subtilis aconitase (2011), Mikrobiologiia, 79, 774-778.
[Kirchberg 2012] Kirchberg, J.; Buettner, D.; Thiemer, B.; Sawers, R.G. Aconitase B is required for optimal growth of Xanthomonas campestris pv. vesicatoria in pepper plants (2012), PLoS ONE, 7, e34941.
[Gholampour 2014] Gholampour, H.; Ghayeb Zamharir, M.; Karimi, J.; Farrokhi, N.; Alizadeh, A.; Taheri, P. Identification of genes expressed differentially in grapefruit infected with Candidatus liberibacter asiaticus in the late stage of disease (2014), J. Phytopathol., 162, 811-819 .
[Reddick 2017] Reddick, J.J.; Sirkisoon, S.; Dahal, R.A.; Hardesty, G.; Hage, N.E.; Booth, W.T.; Quattlebaum, A.L.; Mills, S.N.; Meadows, V.G.; Adams, S.L.H.; Doyle, J.S.; Kiel, B.E. First biochemical characterization of a methylcitric acid cycle from Bacillus subtilis strain 168 (2017), Biochemistry, 56, 5698-5711 .
[Jung 2015] Jung, S.J.; Seo, Y.; Lee, K.C.; Lee, D.; Roe, J.H. Essential function of Aco2, a fusion protein of aconitase and mitochondrial ribosomal protein bL21, in mitochondrial translation in fission yeast (2015), FEBS Lett., 589, 822-828 .
[Austin 2015] Austin, C.M.; Wang, G.; Maier, R.J. Aconitase functions as a pleiotropic posttranscriptional regulator in Helicobacter pylori (2015), J. Bacteriol., 197, 3076-3086 .
[Doi 2015] Doi, Y.; Takaya, N. A novel A3 group aconitase tolerates oxidation and nitric oxide (2015), J. Biol. Chem., 290, 1412-1421 .
[Michta 2014] Michta, E.; Ding, W.; Zhu, S.; Blin, K.; Ruan, H.; Wang, R.; Wohlleben, W.; Mast, Y. Proteomic approach to reveal the regulatory function of aconitase AcnA in oxidative stress response in the antibiotic producer Streptomyces viridochromogenes Tue494 (2014), PLoS ONE, 9, e87905 .